Curated chemical-gene interactions, Comparative Toxicogenomics Database
Organism: Rattus norvegicus

Effects on cell and tissue processes:
- [Dronabinol results in increased chemosensory behavior] which results in increased susceptibility to the compound (PMID 26875756)

Compound: THJ-2201 (MeSH C000628091)
